# PRKAB2, protein kinase, AMP-activated, beta 2 non-catalytic subunit (Homo sapiens)

Lipid-related gene in the LIPID MAPS Proteome Database (LMP002208). Gene ID 5565. UniProt O43741.

Synonyms: -
Map Location: 1q21.1
Summary: The protein encoded by this gene is a regulatory subunit of the AMP-activated protein kinase (AMPK). AMPK is a heterotrimer consisting of an alpha catalytic subunit, and non-catalytic beta and gamma subunits. AMPK is an important energy-sensing enzyme that monitors cellular energy status. In response to cellular metabolic stresses, AMPK is activated, and thus phosphorylates and inactivates acetyl-CoA carboxylase (ACC) and beta-hydroxy beta-methylglutaryl-CoA reductase (HMGCR), key enzymes involved in regulating de novo biosynthesis of fatty acid and cholesterol. This subunit may be a positive regulator of AMPK activity. It is highly expressed in skeletal muscle and thus may have tissue-specific roles. Multiple alternatively spliced transcript variants have been found for this gene. [provided by RefSeq, Jul 2013]
Function: Non-catalytic subunit of AMP-activated protein kinase (AMPK), an energy sensor protein kinase that plays a key role in regulating cellular energy metabolism. In response to reduction of intracellular ATP levels, AMPK activates energy-producing pathways and inhibits energy-consuming processes: inhibits protein, carbohydrate and lipid biosynthesis, as well as cell growth and proliferation. AMPK acts via direct phosphorylation of metabolic enzymes, and by longer-term effects via phosphorylation of transcription regulators. Also acts as a regulator of cellular polarity by remodeling the actin cytoskeleton; probably by indirectly activating myosin. Beta non-catalytic subunit acts as a scaffold on which the AMPK complex assembles, via its C-terminus that bridges alpha (PRKAA1 or PRKAA2) and gamma subunits (PRKAG1, PRKAG2 or PRKAG3).
Ptm: Phosphorylated when associated with the catalytic subunit (PRKAA1 or PRKAA2). Phosphorylated by ULK1 and ULK2; leading to negatively regulate AMPK activity and suggesting the existence of a regulatory feedback loop between ULK1, ULK2 and AMPK. {ECO
Similarity: Belongs to the 5'-AMP-activated protein kinase beta subunit family.
Subunit: AMPK is a heterotrimer of an alpha catalytic subunit (PRKAA1 or PRKAA2), a beta (PRKAB1 or PRKAB2) and a gamma non- catalytic subunits (PRKAG1, PRKAG2 or PRKAG3).
KEGG pathways: AMPK signaling pathway; FoxO signaling pathway; Non-alcoholic fatty liver disease (NAFLD); Oxytocin signaling pathway
GO function: identical protein binding (IPI)
GO process: carnitine shuttle (TAS); cell cycle arrest (TAS); cellular lipid metabolic process (TAS); energy reserve metabolic process (TAS); fatty acid biosynthetic process (IEA); insulin receptor signaling pathway (TAS); membrane organization (TAS); protein phosphorylation (IDA); regulation of fatty acid biosynthetic process (TAS); signal transduction (TAS); small molecule metabolic process (TAS)
GO component: AMP-activated protein kinase complex (IDA); cytosol (TAS); nucleoplasm (TAS)
Domains: Association with the SNF1 complex (ASC) domain; Immunoglobulin E-set